Fxyd2 (MGI:MGI:1195260)
GO-CAM causal activity model. Organism: Mus musculus.

Annotated activities:
- Fxyd2 acts causally upstream of or within regulation of sodium ion transmembrane transporter activity [mutant phenotype: PMID 15755730]
- Fxyd2 has sodium channel regulator activity [mutant phenotype: PMID 15755730]
Other statements:
- Fxyd2 (located in membrane (part of metanephros)) [direct assay: PMID 15755730]